Reaction: tetradecanoyl-[ACP] + alpha-Kdo-(2->4)-alpha-Kdo-(2->6)-(dodecanoyl)-lipid IVA (E. coli) = holo-[ACP] + alpha-Kdo-(2->4)-alpha-Kdo-(2->6)-lipid A (E. coli)
Not balanced or not checked.
Compounds:
- tetradecanoyl-[ACP] (MNXM1091258; rheaG:9648)
- alpha-Kdo-(2->4)-alpha-Kdo-(2->6)-(dodecanoyl)-lipid IVA (E. coli) (MNXM731017; chebi:61524), C96H170N2O38P2, charge -6, SMILES CCCCCCCCCCCC(=O)O[C@H](CCCCCCCCCCC)CC(=O)N[C@H]1[C@H](OC[C@H]2O[C@H](OP(=O)([O-])[O-])[C@H](NC(=O)C[C@H](O)CCCCCCCCCCC)[C@@H](OC(=O)C[C@H](O)CCCCCCCCCCC)[C@@H]2O)O[C@H](CO[C@]2(C(=O)[O-])C[C@@H](O[C@]3(C(=O)[O-])C[C@@H](O)[C@@H](O)[C@@H]([C@H](O)CO)O3)[C@@H](O)[C@@H]([C@H](O)CO)O2)[C@@H](OP(=O)([O-])[O-])[C@@H]1OC(=O)C[C@H](O)CCCCCCCCCCC
- holo-[ACP] (MNXM1091285; rheaG:9685)
- alpha-Kdo-(2->4)-alpha-Kdo-(2->6)-lipid A (E. coli) (MNXM730505; chebi:58540), C110H196N2O39P2, charge -6, SMILES CCCCCCCCCCCCCC(=O)O[C@H](CCCCCCCCCCC)CC(=O)O[C@@H]1[C@@H](NC(=O)C[C@@H](CCCCCCCCCCC)OC(=O)CCCCCCCCCCC)[C@H](OC[C@H]2O[C@H](OP(=O)([O-])[O-])[C@H](NC(=O)C[C@H](O)CCCCCCCCCCC)[C@@H](OC(=O)C[C@H](O)CCCCCCCCCCC)[C@@H]2O)O[C@H](CO[C@]2(C(=O)[O-])C[C@@H](O[C@]3(C(=O)[O-])C[C@@H](O)[C@@H](O)[C@@H]([C@H](O)CO)O3)[C@@H](O)[C@@H]([C@H](O)CO)O2)[C@H]1OP(=O)([O-])[O-]

The same reaction in each source database:
- Rhea: alpha-Kdo-(2->4)-alpha-Kdo-(2->6)-(dodecanoyl)-lipid IVA (E. coli) + tetradecanoyl-[ACP] = alpha-Kdo-(2->4)-alpha-Kdo-(2->6)-lipid A (E. coli) + holo-[ACP]

Names: acyl-Kdo2-lipid IVA acyltransferase
EC numbers: 2.3.1.243 (acyl-Kdo2-lipid IVA acyltransferase)
Source identifiers: Rhea 28438
MetaNetX MNXR166546
